tetrabromobisphenol A
Mus musculus, Comparative Toxicogenomics Database, MeSH C020806

Tetrabromobisphenol A results in decreased expression of mRNA:
- Abcd1, Acot1, Adamts5, Adamts7, Adgra1, Adra1d, Akap17b, Akr1c14, Aldoc, Amer1, Amigo2, Amotl2, Angpt1, Apbb1, Apln, Apod, Arhgef19, Arhgef26, Arsk, Art3, Asic1, Aspa, Atoh8, Atp2b4, Auts2, B3galt5, Bahcc1, Bcl9l, Bmf, Bmp4, Bmper, Bpgm, Cacna1a, Cacna1g, Cacnb3, Camkk1, Capn5, Ca9, Card10, Casp12, Cav1, Cavin3, Cavin4, Cbfa2t3, Cbs, Ccdc85b, Ccn5, Ccne2, Ccng2, Cd200, Cdc42ep2, Cdc42ep5, Cdh19, Cdh26, Chn2, Chst12, Chst15, Cmbl, Cnp, Col27a1, Coq8a, Crabp2, Creb3l1, Crybg1, Ctdsp2, Ctxn1, Cxcl12, Cyp1b1, Cyp39a1, Cyp7b1, Daam2, Dact3, Dapk2, Ddah2, Dgkg, Dhrs3, Dixdc1, Dlk2, Dnajc19, Dpt, Dsel, Dtx3l, Dynlt1b, Dyrk1b, Efna4, Egflam, Elfn2, Emilin1, Endod1, Epha4, Ephb3, Ephb6, Esco2, Eva1b, Evc, Fabp7, Fam171a2, Fam184b, Fat4, Fbxl20, Fbxo21, Fbxo32, Fcgr4, Fcgrt, Fgf5, Fgfr3, Fhdc1, Fmo1, Fmod, Frk, Fry, Fzd1, Fzd2, Fzd6, Gab1, Gamt, Gas1, Gdpd2, Gfap, Gjb4, Glt8d2, Gmnn, Gmpr, Gnaz, Gper1, Gpr153, Gpr17, Gprin3, Grik2, Grm1, Gstm7, Gstt1, Hdac9, Herc3, Hspb2, Htra3, Ifit2, Igf1, Igfbp5, Inhbb, Irf1, Islr, Itih5, Kank2, Kbtbd11, Kcna2, Kcnb1, Kcnh2, Kcnk13, Kifc2 (PMID 25172293)
- Kirrel3, Klf2, Klhdc7a, Klhl30, Lbh, Ldb3, Ldlrad4, Lfng, Limch1, Lingo3, Lipa, Lox, Lpar4, Lrp4, Lrrc17, Lrrc75b, Ltc4s, Lynx1, Macc1, Macroh2a2, Maf, Magee1, Maml3, Masp1, Mef2c, Mgat3, Mif4gd, Mme, Mmp17, Mospd3, Mov10, Mrgpre, Mrgprf, Mxd3, Mxd4, Mylip, Myo7a, Myo7b, Nacc2, Napepld, Narf, Nat8l, Ndrg2, Ndrg4, Nemp2, Nexn, Nfatc2, Nfatc4, Nme3, Nos1, Nr2f1, Nrep, Nrm, Ntn4, Nudt7, Ogn, Olfml2b, Olig2, P2rx5, P2ry14, Pabir2, Pcdh10, Pcdh20, Pcdhb21, Pdcd4, Pde1b, Pdgfb, Pdgfrl, Pdk2, Peg3, Pfkm, Pik3ip1, Pik3r3, Plekha6, Plekhb1, Plekhg1, Plekhg4, Plekhh2, Plpp1, Plscr4, Plxdc2, Plxnb1, Pmp2, Pmp22, Pou3f2, Prrx2, Prss23, Ptch1, Ptges, Pthlh, Rab3d, Rab3il1, Rai2, Rasgef1c, Rbl2, Rcor2, Rgma, Rgs14, Rhpn1, Rnf122, Rnf144a, Ror1, Rps6ka5, Rspo3, Runx1t1, S100b, Samd9l, Scube3, Scx, Sertad4, Shroom2, Siae, Six5, Slc25a23, Slc27a6, Slc40a1, Slc66a3, Slc7a2, Slitrk2, Smad6, Snn, Sntb1, Sobp, Sorbs1, Sox12, Sp8, Srcin1, Srpk3, Stxbp6, Styxl2, Synm, Sytl2, Tbc1d30, Tcea3, Tcf7l1, Tead2, Tent5b, Tfdp2, Tgfb2, Tgfb3, Tgfbi, Tk1, Tle2, Tle6, Tmem204, Tmem44, Tmod2, Tnfrsf13c, Tnfrsf25, Trp53i13 (PMID 25172293)
- Tspan13, Tspan17, Tspan2, Ttyh3, Tuba1b, Tubb3, Tubb4a, Tvp23a, Txnip, Usp35, Vegfd, Vgll3, Vipr2, Vmac, Vwa5a, Wdr6, Wnt9a, Ypel1, Zc2hc1a, Zc2hc1c, Zc4h2, Zfp354c, Zfp395, Zfp41, Zfp763 (PMID 25172293)
- Cst12, Cyp17a1, Ddx4, Etv5, Lhx1, Nectin1, Nectin2, Pou5f2, Ssxb1, Star, Stra8, Sycp3, Zbtb16 (PMID 35230478)
- Bcl2, Hspa2, Hspd1, Sox9 (PMID 22677475)
- Il12a, Il2, Il4, Nqo1 (PMID 33078840)
- Runx2, Sp7 (PMID 25777084)
- Dlk1 (PMID 30496566)
- Thy1 (PMID 28329833)

Tetrabromobisphenol A results in increased expression of mRNA:
- Abcb1a, Abcb1b, Acap1, Adora1, Akna, Alcam, Alx1, Angptl4, Apobr, Arap2, Arap3, Areg, Arhgap26, Arhgap6, Arid5a, Ascc2, Atf3, B4galt7, Banp, Bcl6, Bdkrb2, C2cd2l, Cap2, Ca6, Casp4, Cbarp, Cdh23, Cebpd, Chac1, Chd2, Chka, Chm, Chrnd, Clcf1, Cnnm4, Cpeb4, Cry1, Cxcl1, Cyb5r2, Cyth4, Ddit3, Dennd2d, Dgkh, Dhrs9, Dnaja4, Dock3, Dusp2, Dusp4, Dusp5, Eaf1, Eea1, Egr1, Elmo1, Eno2, Epha2, Ercc1, Ereg, Ern1, Errfi1, Etv4, Evi2a, F2rl2, Faim2, Fgf1, Fgf21, Fhl2, Fibin, Flcn, Fnip1, Fosl1, Frrs1, Fzd5, Gadd45a, Garem2, Gpat3, Gpr137b, Gprc5a, H2aj, Hbegf, Hecw2, Hmga1, Hmga2, Hmox1, Hsph1, Hyal1, Id2, Ier2, Ier3, Igfbp3, Il12rb1, Irf5, Itprip, Jag1, Klhdc1, Klra2, Lif, Lipg, Lmx1b, Lpin1, Lratd2, Lrp3, Lrrc73, Maff, Mcpt8, Mctp1, Mllt11, Mmp19, Mreg, Mt1, Myc, Nab2, Nabp1, Napb, Neu1, Ngf, Nlrc5, Nrcam, Nrg1, Osbpl6, Osgin1, Osmr, Otub2, P2ry2, Parvb, Parvg, Pdpn, Phlda1, Pik3r5, Plagl1, Plaur, Plk2, Plk3, Ppm1h, Ppp1r15a, Prkg2, Procr, Prss16, Ptprn, Pvr, Rab20, Rab39b, Ramp3, Relb, Reps2, Rgs20, Rhbdd1, Rnd1, Rnf183, Rorb, Rragd (PMID 25172293)
- Rrp12, Rusc2, Samd5, Scml4, Scn5a, Sema7a, Sgk2, Sgms2, Sigirr, Slc16a6, Slc20a1, Slc22a15, Slc25a25, Slc25a33, Slc25a37, Slc26a11, Slc35f2, Slc7a11, Slpi, Smtn, Soat1, Soat2, Sorcs2, Sphk2, Spp1, Spred3, Spry4, Sqstm1, Srxn1, Stc1, Stk40, Stx11, Stx3, Syt12, Syt4, Tead4, Tecpr1, Tecta, Tfrc, Timp1, Tlcd5, Tmem171, Tmem202, Tmem74, Tmt1b, Tnfrsf12a, Tnfrsf23, Top1mt, Traf1, Spdyaos, Ttll11, Uap1l1, Upp1, Zbtb21, Zfand2a, Zfp593, Zswim4 (PMID 25172293)
- Acaca, Acacb, Adipoq, Esrrg, Fasn, Fkbp5, Gper1, Insr, Irs1, Klf15, Lep, Lpl, Pdk4, Rxra, Srebf1 (PMID 30496566)
- Dll1, Dll4, Hes1, Notch1, Shh (PMID 35230478)
- Il1b, Il6, Ptgs2, Tnf (PMID 20077215)
- Cyp11a1, Cyp17a1, Star (PMID 24014645)
- Bax, Hspa1l (PMID 22677475)
- Cebpa, Pparg (PMID 25863188)
- Fabp4, Plin1 (PMID 25777084)
- Bcl2 (PMID 35950316)
- Cyp2a5 (PMID 29788535)
- Srd5a1 (PMID 25576683)

Tetrabromobisphenol A results in decreased expression of protein:
- Slc5a5, Tg, Tpo, Tshr (PMID 37487893)
- Chat, Dlg4 (PMID 35950316)
- Fabp4, Thy1 (PMID 28329833)
- Alpl (PMID 25777084)
- Bcl2 (PMID 27592553)
- Bdnf (PMID 28564613)
- Esr1 (PMID 12505372)
- Ido1 (PMID 35343813)
- Pparg (PMID 24132472)

Tetrabromobisphenol A results in increased phosphorylation of protein:
- Mapk1, Mapk11, Mapk12, Mapk13, Mapk14, Mapk3, Mapk8, Mapk9, Prkaa1, Prkaa2 (PMID 39586487)

Tetrabromobisphenol A results in increased expression of protein:
- Cd86, Il4 (PMID 22972382)
- Bak1 (PMID 27592553)
- Chrne (PMID 35950316)
- Fabp4 (PMID 25863188)
- Ptgs2 (PMID 20077215)

Tetrabromobisphenol A results in increased activity of protein:
- Akt1 (PMID 20077215)
- Casp3 (PMID 24132472)
- Pparg (PMID 25777084)
- Ryr1 (PMID 18329244)

Tetrabromobisphenol A results in increased secretion of protein:
- Il1b, Il6, Tnf (PMID 20077215)

Tetrabromobisphenol A results in increased cleavage of protein:
- Casp7, Parp1 (PMID 39586487)

Tetrabromobisphenol A results in increased expression of:
- Mir103-1, Mir107 (PMID 28329833)

Tetrabromobisphenol A results in decreased activity of protein:
- Atp2a1 (PMID 18329244)

Tetrabromobisphenol A results in decreased phosphorylation of protein:
- Creb1 (PMID 28564613)

Tetrabromobisphenol A results in increased methylation of gene:
- Ido1 (PMID 35343813)

Interactions in context:
- [tetrabromobisphenol A co-treated with Dexamethasone co-treated with 1-Methyl-3-isobutylxanthine co-treated with INS1 protein] results in increased expression of ADIPOQ mRNA (PMID 34323617)
- [tetrabromobisphenol A co-treated with Dexamethasone co-treated with 1-Methyl-3-isobutylxanthine co-treated with INS1 protein] results in increased secretion of ADIPOQ protein (PMID 34323617)
- DDIT3 protein promotes the reaction [tetrabromobisphenol A results in increased cleavage of CASP3 protein] (PMID 39586487)
- dorsomorphin inhibits the reaction [tetrabromobisphenol A results in increased activity of CASP3 protein] (PMID 39586487)
- dorsomorphin inhibits the reaction [tetrabromobisphenol A results in increased cleavage of CASP3 protein] (PMID 39586487)
- GW 1929 inhibits the reaction [tetrabromobisphenol A results in increased activity of CASP3 protein] (PMID 24132472)
- MAPK11 protein promotes the reaction [tetrabromobisphenol A results in increased cleavage of CASP3 protein] (PMID 39586487)
- MAPK12 protein promotes the reaction [tetrabromobisphenol A results in increased cleavage of CASP3 protein] (PMID 39586487)
- MAPK13 protein promotes the reaction [tetrabromobisphenol A results in increased cleavage of CASP3 protein] (PMID 39586487)
- MAPK14 protein promotes the reaction [tetrabromobisphenol A results in increased cleavage of CASP3 protein] (PMID 39586487)
- PRKAA1 protein promotes the reaction [tetrabromobisphenol A results in increased cleavage of CASP3 protein] (PMID 39586487)
- PRKAA2 protein promotes the reaction [tetrabromobisphenol A results in increased cleavage of CASP3 protein] (PMID 39586487)
- SB 203580 inhibits the reaction [tetrabromobisphenol A results in increased cleavage of and results in increased activity of CASP3 protein] (PMID 39586487)
- tetrabromobisphenol A results in increased cleavage of and results in increased activity of CASP3 protein (PMID 39586487)
- DDIT3 protein promotes the reaction [tetrabromobisphenol A results in increased cleavage of CASP7 protein] (PMID 39586487)
- dorsomorphin inhibits the reaction [tetrabromobisphenol A results in increased cleavage of CASP7 protein] (PMID 39586487)
- MAPK11 protein promotes the reaction [tetrabromobisphenol A results in increased cleavage of CASP7 protein] (PMID 39586487)
- MAPK12 protein promotes the reaction [tetrabromobisphenol A results in increased cleavage of CASP7 protein] (PMID 39586487)
- MAPK13 protein promotes the reaction [tetrabromobisphenol A results in increased cleavage of CASP7 protein] (PMID 39586487)
- MAPK14 protein promotes the reaction [tetrabromobisphenol A results in increased cleavage of CASP7 protein] (PMID 39586487)
- PRKAA1 protein promotes the reaction [tetrabromobisphenol A results in increased cleavage of CASP7 protein] (PMID 39586487)
- PRKAA2 protein promotes the reaction [tetrabromobisphenol A results in increased cleavage of CASP7 protein] (PMID 39586487)
- SB 203580 inhibits the reaction [tetrabromobisphenol A results in increased cleavage of CASP7 protein] (PMID 39586487)
- [Flame Retardants results in increased abundance of tetrabromobisphenol A] which results in increased expression of CDKN1A protein (PMID 38995820)
- [tetrabromobisphenol A co-treated with Dexamethasone co-treated with 1-Methyl-3-isobutylxanthine co-treated with INS1 protein] results in increased expression of CIDEC mRNA (PMID 34323617)
- [CYP2A5 promoter mutant form results in decreased activity of NFE2L2 protein] which results in decreased susceptibility to tetrabromobisphenol A (PMID 29788535)
- dorsomorphin inhibits the reaction [tetrabromobisphenol A results in increased expression of DDIT3 protein] (PMID 39586487)
- MAPK11 protein promotes the reaction [tetrabromobisphenol A results in increased expression of DDIT3 protein] (PMID 39586487)
- MAPK12 protein promotes the reaction [tetrabromobisphenol A results in increased expression of DDIT3 protein] (PMID 39586487)
- MAPK13 protein promotes the reaction [tetrabromobisphenol A results in increased expression of DDIT3 protein] (PMID 39586487)
- MAPK14 protein promotes the reaction [tetrabromobisphenol A results in increased expression of DDIT3 protein] (PMID 39586487)
- PRKAA1 protein promotes the reaction [tetrabromobisphenol A results in increased expression of DDIT3 protein] (PMID 39586487)
- PRKAA2 protein promotes the reaction [tetrabromobisphenol A results in increased expression of DDIT3 protein] (PMID 39586487)
- SB 203580 inhibits the reaction [tetrabromobisphenol A results in increased expression of DDIT3 protein] (PMID 39586487)
- tetrabromobisphenol A results in increased expression of and results in increased activity of DDIT3 protein (PMID 39586487)
- [tetrabromobisphenol A co-treated with Dexamethasone co-treated with 1-Methyl-3-isobutylxanthine co-treated with INS1 protein] results in increased expression of ELOVL3 mRNA (PMID 34323617)
- [tetrabromobisphenol A co-treated with Dexamethasone co-treated with 1-Methyl-3-isobutylxanthine co-treated with INS1 protein] results in increased expression of FABP4 mRNA (PMID 34323617)
- tetrabromobisphenol A promotes the reaction [[Ascorbic Acid co-treated with beta-glycerophosphoric acid co-treated with Dexamethasone co-treated with INS protein] results in increased expression of FABP4 mRNA] (PMID 32473317)
- tetrabromobisphenol A inhibits the reaction [[Ascorbic Acid co-treated with beta-glycerophosphoric acid co-treated with Dexamethasone co-treated with INS protein] results in increased expression of SP7 mRNA] (PMID 32473317)
- tetrabromobisphenol A promotes the reaction [[Ascorbic Acid co-treated with beta-glycerophosphoric acid co-treated with Dexamethasone co-treated with INS protein] results in increased expression of PLIN1 mRNA] (PMID 32473317)
- [tetrabromobisphenol A co-treated with Dexamethasone co-treated with 1-Methyl-3-isobutylxanthine co-treated with INS1 protein] results in increased expression of PLIN1 mRNA (PMID 34323617)
- [tetrabromobisphenol A co-treated with Dexamethasone co-treated with 1-Methyl-3-isobutylxanthine co-treated with INS1 protein] results in increased expression of PPARA mRNA (PMID 34323617)
- [tetrabromobisphenol A co-treated with Dexamethasone co-treated with 1-Methyl-3-isobutylxanthine co-treated with INS1 protein] results in increased expression of PPARG mRNA (PMID 34323617)
- 2-chloro-5-nitrobenzanilide inhibits the reaction [tetrabromobisphenol A results in decreased expression of PPARG protein] (PMID 24132472)
- GW 1929 inhibits the reaction [tetrabromobisphenol A results in decreased expression of PPARG protein] (PMID 24132472)
- tetrabromobisphenol A binds to and results in increased activity of PPARG protein (PMID 33049310)
- Tetracaine inhibits the reaction [tetrabromobisphenol A results in increased activity of RYR1 protein] (PMID 18329244)
- [Flame Retardants results in increased abundance of tetrabromobisphenol A] which results in increased phosphorylation of TRP53 protein (PMID 38995820)

Effects on cell and tissue processes:
- GW 1929 inhibits the reaction [tetrabromobisphenol A results in increased apoptotic process], in Neurons, Cells, Cultured (PMID 24132472)
- tetrabromobisphenol A results in increased apoptotic process, in Organ of Corti, Cell Line (PMID 27592553)
- tetrabromobisphenol A results in increased apoptotic process, in Cochlea, Hair Cells, Auditory (PMID 27592553)
- tetrabromobisphenol A results in increased apoptotic process, in Spermatozoa (PMID 25146423)
- tetrabromobisphenol A results in increased apoptotic process, in Neurons, Cells, Cultured (PMID 24132472)
- tetrabromobisphenol A results in increased astrocyte activation, in Hippocampus, Astrocytes (PMID 28564613)
- tetrabromobisphenol A affects calcium ion homeostasis, in Muscle, Skeletal, Myoblasts, Cells, Cultured (PMID 28143888)
- tetrabromobisphenol A affects cell cycle, in Spermatogonia, Cell Line (PMID 27633978)
- Acetylcysteine inhibits the reaction [tetrabromobisphenol A results in decreased cell population proliferation], in Organ of Corti, Cell Line (PMID 27592553)
- tetrabromobisphenol A results in decreased cell population proliferation, in Organ of Corti, Cell Line (PMID 27592553)
- tetrabromobisphenol A promotes the reaction [[[Dexamethasone co-treated with 1-Methyl-3-isobutylxanthine co-treated with INS1 protein] affects cellular lipid metabolic process] which results in increased abundance of Lipids], in Skull, Bone Marrow, Stromal Cells, Cell Line (PMID 34323617)
- tetrabromobisphenol A affects cellular response to DNA damage stimulus, in Spermatogonia, Cell Line (PMID 27633978)
- tetrabromobisphenol A results in increased cellular response to DNA damage stimulus, in Spermatozoa (PMID 25146423)
- tetrabromobisphenol A affects cytoskeleton organization, in Spermatogonia, Cell Line (PMID 27633978)
- tetrabromobisphenol A affects cytoskeleton organization, in Sertoli Cells (PMID 35230478)
- [tetrabromobisphenol A results in decreased Sertoli cell development] which affects cytoskeleton organization, in Sertoli Cells (PMID 35230478)
- tetrabromobisphenol A promotes the reaction [[Ascorbic Acid co-treated with beta-glycerophosphoric acid co-treated with Dexamethasone co-treated with INS protein] results in increased fat cell differentiation], in Bone Marrow, Stromal Cells, Cells, Cultured (PMID 32473317)
- tetrabromobisphenol A promotes the reaction [[Dexamethasone co-treated with 1-Methyl-3-isobutylxanthine co-treated with INS protein] results in increased fat cell differentiation], in 3T3-L1 Cells (PMID 32473317)
- tetrabromobisphenol A promotes the reaction [[Dexamethasone co-treated with 1-Methyl-3-isobutylxanthine co-treated with INS protein] results in increased fat cell differentiation], in Skull, Bone Marrow, Stromal Cells, Cell Line (PMID 32473317)
- tetrabromobisphenol A results in increased fat cell differentiation, in 3T3-L1 Cells (PMID 25863188, 30496566)
- tetrabromobisphenol A results in increased glial cell activation, in Hippocampus, Neuroglia (PMID 28564613)
- tetrabromobisphenol A affects host-mediated regulation of intestinal microbiota composition, in Feces (PMID 33078840)
- 2-chloro-5-nitrobenzanilide promotes the reaction [tetrabromobisphenol A results in increased lactate dehydrogenase activity], in Neurons, Cells, Cultured (PMID 24132472)
- GW 1929 inhibits the reaction [tetrabromobisphenol A results in increased lactate dehydrogenase activity], in Neurons, Cells, Cultured (PMID 24132472)
- tetrabromobisphenol A results in increased lactate dehydrogenase activity, in Neurons, Cells, Cultured (PMID 24132472)
- tetrabromobisphenol A results in increased lipid droplet organization, in 3T3-L1 Cells (PMID 28329833)
- tetrabromobisphenol A results in increased membrane depolarization, in Muscle, Skeletal, Myoblasts, Cells, Cultured (PMID 28143888)
- tetrabromobisphenol A results in decreased memory, in Hippocampus, Neuroglia (PMID 28564613)
- DDIT3 protein promotes the reaction [tetrabromobisphenol A results in increased negative regulation of mitochondrial membrane potential], in Brain, Neural Crest, Cell Line, Tumor (PMID 39586487)
- dorsomorphin inhibits the reaction [tetrabromobisphenol A results in increased negative regulation of mitochondrial membrane potential], in Brain, Neural Crest, Cell Line, Tumor (PMID 39586487)
- SB 203580 inhibits the reaction [tetrabromobisphenol A results in increased negative regulation of mitochondrial membrane potential], in Brain, Neural Crest, Cell Line, Tumor (PMID 39586487)
- tetrabromobisphenol A results in increased negative regulation of mitochondrial membrane potential, in Brain, Neural Crest, Cell Line, Tumor (PMID 39586487)
- tetrabromobisphenol A results in decreased neurogenesis, in Hippocampus, Neurons (PMID 28564613)
- [Flame Retardants results in increased abundance of tetrabromobisphenol A] which results in increased neuron apoptotic process, in Hippocampus, Neurons, Cell Line (PMID 38995820)
- 3-methyladenine inhibits the reaction [[Flame Retardants results in increased abundance of tetrabromobisphenol A] which results in increased positive regulation of autophagy], in Hippocampus, Neurons, Cell Line (PMID 38995820)
- [Flame Retardants results in increased abundance of tetrabromobisphenol A] which results in increased positive regulation of autophagy, in Hippocampus, Neurons, Cell Line (PMID 38995820)
- tetrabromobisphenol A results in increased positive regulation of fat cell differentiation, in Bone Marrow, Mesenchymal Stem Cells, Cells, Cultured (PMID 25777084)
- tetrabromobisphenol A results in increased positive regulation of lipid storage, in Bone Marrow, Mesenchymal Stem Cells, Cells, Cultured (PMID 25777084)
- DDIT3 protein promotes the reaction [tetrabromobisphenol A results in increased positive regulation of neuron apoptotic process], in Brain, Neural Crest, Cell Line, Tumor (PMID 39586487)
- tetrabromobisphenol A results in increased positive regulation of neuron apoptotic process, in Brain, Neural Crest, Cell Line, Tumor (PMID 39586487)
- tetrabromobisphenol A results in decreased positive regulation of osteoblast differentiation, in Bone Marrow, Mesenchymal Stem Cells, Cells, Cultured (PMID 25777084)
- tetrabromobisphenol A results in increased positive regulation of progesterone biosynthetic process, in Leydig Cells, Cell Line (PMID 25576683)
- tetrabromobisphenol A results in increased positive regulation of reactive oxygen species biosynthetic process, in Hippocampus (PMID 35950316)
- tetrabromobisphenol A results in increased positive regulation of testosterone secretion, in Leydig Cells, Cell Line (PMID 25576683)
- Acetylcysteine inhibits the reaction [tetrabromobisphenol A results in increased reactive oxygen species biosynthetic process], in Organ of Corti, Cell Line (PMID 27592553)
- tetrabromobisphenol A results in increased reactive oxygen species biosynthetic process, in Organ of Corti, Cell Line (PMID 27592553)
- tetrabromobisphenol A affects regulation of actin filament organization, in Testis, Spermatogonia, Cells, Cultured, Actin Cytoskeleton (PMID 31750923)
- tetrabromobisphenol A affects regulation of bile acid metabolic process, in Feces (PMID 33078840)
- tetrabromobisphenol A results in increased regulation of cell cycle, in Testis, Spermatogonia, Cells, Cultured (PMID 31750923)
- tetrabromobisphenol A affects regulation of DNA biosynthetic process, in Testis, Spermatogonia, Cells, Cultured (PMID 31750923)
- tetrabromobisphenol A affects regulation of nucleus organization, in Testis, Spermatogonia, Cells, Cultured, Cell Nucleus (PMID 31750923)
- tetrabromobisphenol A affects seminiferous tubule development, in Seminiferous Tubules (PMID 35230478)
- tetrabromobisphenol A results in decreased Sertoli cell development, in Sertoli Cells (PMID 35230478)
- tetrabromobisphenol A results in decreased spermatogenesis, in Spermatogonia (PMID 35230478)
- tetrabromobisphenol A results in decreased testosterone biosynthetic process, in Serum (PMID 25146423)
- tetrabromobisphenol A results in increased testosterone biosynthetic process, in Leydig Cells, Cell Line (PMID 25576683)
- tetrabromobisphenol A results in increased triglyceride biosynthetic process, in 3T3-L1 Cells (PMID 25863188)
